Pathway figure: Molecular mechanisms that connect cellular junctions to the Hippo pathway
Paper: Cell Junctions in Hippo Signaling. Ruchan Karaman, et al. Cold Spring Harb Perspect Biol. 2018 May;10(5):a028753. PMC5932588, F1
Possible Homo sapiens genes, matched automatically to the figure's text: AMOT, CRB3, PALS1, PATJ, MST1, MOB1A, CAD, LIMD1, ZYX

Caption: Schematic representation of molecular mechanisms that connect cellular junctions to the Hippo pathway. (A) Effect of tight junctions in Drosophila. Crumbs (Crb) and atypical protein kinase C (aPKC) polarity complexes promote Hippo signaling through Mer, Ex, and kidney and brain expressed protein (KIBRA), while the Fat-Dachs branch blocks the Warts (Wts) kinase. (B) Effect of tight junctions in mammals. The Crb complex acts through Angiomotin (AMOT), which suppresses Yes-associated protein (YAP) activity by direct binding and activates LATS2 by recruitment. AIP4 inhibits YAP by ubiquitination and stabilizes AMOT. F-actin competes for AMOT binding therefore inducing YAP activity. Zonula Occludens (ZO)-2 binds to YAP and sequesters it in the cytoplasm. (C) Effect of adherens junctions in Drosophila. E-cad-α-cat-β-cat complex, Echinoid (Ed), and Pez promotes Hippo signaling activity while Ajuba (Jub) and Zyxin (Zyx) inhibit it. (D) Effect of adherens junctions in mammals. The E-cad-α-cat-β-cat complex and PTPN14 promote Hippo signaling activity while the Ajuba protein LIMD1 inhibits the activity of LATS1/2 kinases. Also, α-cat and PTPN14 inhibit YAP by direct binding and sequestering it in the cytoplasm.
